Pathway analysis using the KEGG Pathway database
iTRAQ-based proteomic analysis of myofibrillar contents and relevant synthesis and proteolytic proteins in soleus muscle of hibernating Daurian ground squirrels (Spermophilus dauricus). Hui Chang, et al. Proteome Sci. 2016;14:16. PMC5101720, F7

Pathway analysis using the KEGG Pathway database. Differentially expressed proteins enriched in the proteasome pathway in the post-hibernation ground squirrels group compared to the pre-hibernation group. Red indicates up-regulated expressed proteins. Rpt4: gi|59800155, 26S protease regulatory subunit 10B; α1: gi|532073955, proteasome subunit alpha type-6; α3: gi|532062055, proteasome subunit alpha type-4; α5: gi|532105099, proteasome subunit alpha type-5

Automatic matches of the figure's words to Homo sapiens gene names (unchecked): REN, RP2, ARC, RPN2, RPE
